SNAP29: innate immunity interactions
Curated in InnateDB. Organism: Homo sapiens.

- Complex of 14 interactors (physical association). anti tag coimmunoprecipitation, epithelial cell, embryonic kidney cell line, PMID 22792062